# Cell division control protein 24 CDC 24 (Cell division control protein 24 CDC24, CDC24, UniProt P11433)

Organism: Saccharomyces cerevisiae S288C

## Regulation
Cell division control protein 24 CDC 24 activates (+) Cell division control protein 42
High osmolarity signaling protein SHO1 activates (+) Cell division control protein 24 CDC 24
Cyclin-dependent kinase inhibitor FAR1 activates (+) Cell division control protein 24 CDC 24
Cell division control protein 24 CDC 24 activates (+) GTPase-activating protein BEM2/IPL2

## Function
Promotes the exchange of CDC42-bound GDP by GTP. Controls the polarity of calmodulin, and the calcium regulatory process of bud emergence. CDC24 may be involved in the initial selection and organization of the budding site - UniProt